Curated chemical-gene interactions, Comparative Toxicogenomics Database
Organism: Mus musculus

The compound results in increased expression of protein:
- Nqo1 (PMID 27557898)

Effects on cell and tissue processes:
- the compound results in increased DNA modification, in Kidney (PMID 27557898)
- the compound results in increased DNA modification, in Liver (PMID 27557898)
- the compound results in increased DNA modification, in Urinary Bladder (PMID 27557898)
- the compound results in increased DNA modification, in Lung (PMID 27557898)
- the compound results in increased DNA modification, in Stomach (PMID 27557898)
- the compound results in increased DNA modification, in Intestine, Small (PMID 27557898)
- the compound results in increased DNA modification, in Colon (PMID 27557898)

Compound: aristolochic acid II (MeSH C042310)
